HU 211
organism not stated, Comparative Toxicogenomics Database, MeSH C062018

HU 211 results in decreased expression of mRNA:
- IL6, TNF (PMID 15380375)

Interactions in context:
- HU 211 binds to and results in increased activity of CNR1 protein (PMID 10570211, 15085199)
- HU 211 results in decreased phosphorylation of and results in decreased degradation of NFKBIA protein (PMID 15380375)
